Dexamethasone
Cavia porcellus, Comparative Toxicogenomics Database, MeSH D003907

Dexamethasone results in increased expression of mRNA:
- CSF2RA, IL3RA, IL5RA (PMID 11758170)

Dexamethasone results in decreased expression of mRNA:
- CSF2RB (PMID 11758170)

Interactions in context:
- 2-(6-((3-(4-(diphenylmethoxy)piperidino)propyl)amino)imidazo(1,2-b)pyridazin-2-yl)-2-methylpropionic acid inhibits the reaction [Dexamethasone results in increased expression of CSF2 mRNA] (PMID 12438553)
- 2-(6-((3-(4-(diphenylmethoxy)piperidino)propyl)amino)imidazo(1,2-b)pyridazin-2-yl)-2-methylpropionic acid inhibits the reaction [Dexamethasone results in increased expression of CXCL8 mRNA] (PMID 12438553)
- 2-(6-((3-(4-(diphenylmethoxy)piperidino)propyl)amino)imidazo(1,2-b)pyridazin-2-yl)-2-methylpropionic acid inhibits the reaction [Dexamethasone results in increased expression of IFNG mRNA] (PMID 12438553)
- 2-(6-((3-(4-(diphenylmethoxy)piperidino)propyl)amino)imidazo(1,2-b)pyridazin-2-yl)-2-methylpropionic acid inhibits the reaction [Dexamethasone results in increased expression of IL13 mRNA] (PMID 12438553)
- 2-(6-((3-(4-(diphenylmethoxy)piperidino)propyl)amino)imidazo(1,2-b)pyridazin-2-yl)-2-methylpropionic acid inhibits the reaction [Dexamethasone results in increased expression of IL1A mRNA] (PMID 12438553)
- 2-(6-((3-(4-(diphenylmethoxy)piperidino)propyl)amino)imidazo(1,2-b)pyridazin-2-yl)-2-methylpropionic acid inhibits the reaction [Dexamethasone results in increased expression of TNF mRNA] (PMID 12438553)
